One subsystem of iSbBS512_1146, a genome-scale metabolic model of Shigella boydii CDC 3083-94: 5 reactions and 2 genes.

reaction | equation | compartment | EC | gene rule | PMID
L-fucose transport via proton symport (periplasm) | L-Fucose [periplasm] + H+ [periplasm] ⇌ L-Fucose [cytosol] + H+ [cytosol] | several | - | fucP | -
Aminoimidazole riboside facilitated transport periplasm | Aminoimidazole-riboside [periplasm] ⇌ Aminoimidazole-riboside [cytosol] | several | - | - | -
L cystine uptake via ABC system periplasm | ATP [cytosol] + L Cystine [periplasm] + H2O [cytosol] → ADP [cytosol] + L Cystine [cytosol] + H+ [cytosol] + Phosphate [cytosol] | several | 3.6.3.21 | - | -
Tartrate facilitated transport periplasm | L-tartrate [periplasm] ⇌ L-tartrate [cytosol] | several | - | - | -
Oxaloacetate transport via proton symport 2 H  periplasm | 2 H+ [periplasm] + Oxaloacetate [periplasm] → 2 H+ [cytosol] + Oxaloacetate [cytosol] | several | - | dctA [SbBS512_E3934] | -

Subsystem: Transport Inner Membrane